Pathway figure: Synergistic Effects of Toll-Like Receptor 1/2 and Toll-Like Receptor 3 Signaling Triggering Interleukin 27 Gene Expression in Chikungunya Virus-Infected Macrophages
Paper: Synergistic Effects of Toll-Like Receptor 1/2 and Toll-Like Receptor 3 Signaling Triggering Interleukin 27 Gene Expression in Chikungunya Virus-Infected Macrophages. Juan Felipe Valdés-López, et al. Front Cell Dev Biol. 2022;10:812110. PMC8863767, F11
Candidate Homo sapiens genes, from OCR of the figure and alias matching: TLR1, TLR2, TLR4, IRF3, IRF7, IRF1, EBI3, TLR3, IL27RA, JAK1, JAK2, ISG15, IL15, CCL2, CCL7

Caption: Schematic model of induction of IL27-dependent pro-inflammatory and antiviral response in CHIKV-infected MDMs. IL27 production in CHIKV-infected MDMs is dependent on two signaling pathways depending on the TLRs activation. An early signal dependent on recognition of CHIKV-PAMPs by TLR1/2-MyD88 to activate NF-κB-complex and induce EBI3 mRNA expression (A); and a late signal dependent on recognition of intermediates of CHIKV replication by TLR3-TRIF, to activate IRF1 and induces IL27p28 mRNA expression (B). Both signals are required to produce a functional IL27 protein and activated IL27 signaling pathway involved in the induction of ISGs expression, including AVPs, cytokines, CC- and CXC- chemokines; to control CHIKV replication in human MDMs, in an IFN-independent manner (C). Activation of TLR4, by LPS, induces a high expression of both IL27 subunits in human MDMs and murine BMDM and activated robust STAT1-dependent pro-inflammatory and antiviral response in an IL27-dependent manner (D).
